Relations of Homo sapiens THAP1 in Comparative Toxicogenomics Database, through Pathway Commons
This database curates links between chemicals and genes. Its gene-to-gene pairs are inferred by rule, often only because both genes are linked to the same chemical, so the cited papers may not show a direct effect.

THAP1 has its expression controlled by INS [PMID 28628672]; NOG [PMID 27188386].
THAP1 is affected by 3-isobutyl-1-methyl-7H-xanthine [PMID 28628672]; Copper [PMID 24690739]; Delta(9)-tetrahydrocannabinol [PMID 29691375]; Gold [PMID 25523186]; Lactic Acid [PMID 30851411]; N(alpha)-methyl-L-tryptophan [PMID 31054353]; Zinc deficiency [PMID 18593933]; acrylamide [PMID 32763439]; benzo[a]pyrene [PMID 27901495]; bisphenol A [PMID 28628672]; bisphenol F [PMID 28628672]; copper(II) oxide [PMID 22077320]; copper(II) sulfate [PMID 19549813]; cyclosporin A [PMID 25562108]; dexamethasone [PMID 28628672]; disulfiram [PMID 24690739]; dorsomorphin [PMID 27188386]; doxorubicin [PMID 29803840]; hydrogen peroxide [PMID 20044591, 23410634]; indometacin [PMID 28628672]; menadione [PMID 23410634]; methyl methanesulfonate [PMID 23649840]; nitrogen dioxide [PMID 28843141]; sodium arsenite [PMID 29319823]; sulforaphane [PMID 31838189].
THAP1 is affected by tert-butyl hydroperoxide [PMID 23410634]; trichostatin A [PMID 26272509, 27188386]; urethane [PMID 28818685]; valproic acid [PMID 23179753, 25979313].